Organism: Homo sapiens

Complexes listed under this subunit:
- HT_SC_Cluster121: COX5B, [this subunit], COX5A, COX4I2 [Compleat]

Subunit: COX4I1